MNXR171415: 3-(aryl)acrylate reductase

Reaction: oxidized [electron-transfer flavoprotein] (MNXM1090203) + phloretate (MNXM4778) = reduced [electron-transfer flavoprotein] (MNXM1090204) + (E)-4-coumarate (MNXM1370019)
Not balanced or not checked.
EC numbers: 1.3.8.15 (3-(aryl)acrylate reductase)

The same reaction in each source database:
- Rhea 59992: phloretate + oxidized [electron-transfer flavoprotein] + H(+) = (E)-4-coumarate + reduced [electron-transfer flavoprotein]
